Drug: Denopamine (JAN/INN)
KEGG drug D02614
Also called: Kalgut (TN)

[Properties]
  Formula: C18H23NO4
  Exact mass: 317.1627
  Mol weight: 317.38

[Efficacy]
  Cardiotonic, beta1-Adrenergic receptor agonist

[Targets]
  ADRB1

[Pathways of the targets]
  Calcium signaling pathway (hsa04020)
  Neuroactive ligand-receptor interaction (hsa04080)
  Adrenergic signaling in cardiomyocytes (hsa04261)
  Salivary secretion (hsa04970)

[Class]
  Cardiovascular agent
  DG01703  Cardiotonic
  DG01699  Catecholamine cardiotonic
  DG01456  Adrenergic receptor agonist
  DG01455  beta-Adrenergic receptor agonist
  DG01451  beta1-Adrenergic receptor agonist
  DG01951  Catecholamine adrenergic receptor agonist

[Classification]
  Therapeutic category of drugs in Japan > 2  Agents affecting individual organs > 21  Cardiovascular agents > 211  Cardiotonics > 2119  Others
  Drug groups > Cardiovascular agent > DG01703  Cardiotonic > DG01699  Catecholamine cardiotonic
  Drug groups > Cardiovascular agent > DG01456  Adrenergic receptor agonist > DG01455  beta-Adrenergic receptor agonist > DG01451  beta1-Adrenergic receptor agonist
  Drug groups > Cardiovascular agent > DG01951  Catecholamine adrenergic receptor agonist
  Target-based classification of drugs > G Protein-coupled receptors > Rhodopsin family > Adrenaline > ADRB1

[Comment]
  Dopamine derivative
  Therapeutic category: 2119
  Product: D02614<JP>

[Cross-references]
  CAS: 71771-90-9
  PubChem: 17396784
  LigandBox: D02614
  J-GLOBAL: J23.679I
